A biosynthetic gene cluster
Organism: Vibrio cholerae (NCBI taxon 666)
Biosynthetic class: NRPS, Type I
Locus: U52150.2. Evidence linking the locus to the compound: Heterologous expression
Annotation: completeness unknown, quality questionable.

Genes, in cluster order
vibB (AAC45926.1; 293 aa, + strand): isochorismatase. predicted role: biosynthetic, additional; domain order PP-binding
vibE (AAC45927.1; 543 aa, - strand): 2,3-dihydroxybenzoate-AMP ligase. predicted role: biosynthetic, additional; domain order AMP-binding
vibC (AAC45925.1; 395 aa, - strand): isochorismate synthase. predicted role: biosynthetic; domains EntC
vibA (AAC45924.1; 262 aa, + strand): 2,3-dihydro-2,3-dihydroxybenzoate dehydrogenase. predicted role: biosynthetic; domains EntA, adh_short_C2
vibH (AAD48879.1; 436 aa, - strand): VibH. predicted role: biosynthetic; domain order Condensation_Starter
viuP (AAD48880.1; 325 aa, + strand): periplasmic binding protein. predicted role: transport
viuD (AAD48881.1; 350 aa, + strand): cytoplasmic membrane permease. predicted role: transport
viuG (AAD48882.1; 358 aa, + strand): cytoplasmic membrane permease. predicted role: transport
viuC (AAD48883.1; 279 aa, + strand): ATPase. predicted role: transport
vibD (AAD48884.1; 237 aa, + strand): phosphopantetheinyl transferase. predicted role: biosynthetic, additional; domain order ACPS
AAD48885.1 (287 aa, + strand): unknown. predicted role: regulatory

References: PMID 10601218, doi:10.1128/JB.181.24.7588-7596.1999

This cluster makes vibriobactin (MIBiG BGC0002494).

Compounds
vibriobactin: SMILES C[C@@H]1OC(C2=C(O)C(O)=CC=C2)=N[C@H]1C(=O)NCCCN(CCCNC(=O)C1=C(O)C(O)=CC=C1)C(=O)[C@H]1N=C(C2=C(O)C(O)=CC=C2)O[C@@H]1C; database ids npatlas:NPA033096